Pathway: isopentenyl diphosphate biosynthesis via mevalonate pathway
Organism: Pyrococcus furiosus (strain ATCC 43587 / DSM 3638 / JCM 8422 / Vc1)

Class: Isoprenoid biosynthesis

Member: Phosphomevalonate dehydratase small subunit, gene PF0391, UniProt Q8U3R5, EC 4.2.1.182
  (R)-5-phosphomevalonate => (2E)-3-methyl-5-phosphooxypent-2-enoate + H2O [RHEA:78975]
  Function: Component of a hydro-lyase that catalyzes the dehydration of mevalonate 5-phosphate (MVA5P) to form trans-anhydromevalonate 5-phosphate (tAHMP). Involved in the archaeal mevalonate (MVA) pathway, which provides fundamental precursors for isoprenoid biosynthesis, such as isopentenyl diphosphate (IPP) and dimethylallyl diphosphate (DMAPP).
  Evidence for the pathway: by sequence model

Sub-pathway: isopentenyl diphosphate from (R)-mevalonate
Step 1 of 3: Mevalonate kinase, gene mvk (PF1637), UniProt Q8U0F3, EC 2.7.1.36
  (R)-mevalonate + ATP = (R)-5-phosphomevalonate + ADP + H(+) [RHEA:17065]
  Cofactors: Mg(2+)
  Location: Cytoplasm
  Evidence for the pathway: by sequence model
